Organism: Homo sapiens

Regulation collected from pathway and interaction resources:
- FOXP3 (Forkhead box protein P3) regulates transcription of [this gene product] [HTRIdb; PMID 20554955]

Intercellular roles and location: receptor, transmembrane

Target: TAS2R42
Identifier: Q7RTR8
Protein name: Taste receptor type 2 member 42